Organism: Homo sapiens
Source: HPA subcellular, main location

Members (2):
USP44, ZNF415

Category: Microtubules;Nucleoli fibrillar center